MNXR200893: reaction in the MetaNetX namespace

Reaction: (5S)-3-[(2E,6R,8E,10E,12E)-2,6-dimethyltetradeca-2,8,10,12-tetraenoyl]-5-(hydroxymethyl)pyrrolidine-2,4-dione (MNXM1129105) = trichosetin (MNXM1368250)
Mass and charge balanced.
Compounds:
- (5S)-3-[(2E,6R,8E,10E,12E)-2,6-dimethyltetradeca-2,8,10,12-tetraenoyl]-5-(hydroxymethyl)pyrrolidine-2,4-dione (MNXM1129105; chebi:169938), C21H28NO4, charge -1, SMILES C/C=C/C=C/C=C/C[C@H](C)CC/C=C(\C)C(=O)[C-]1C(=O)N[C@@H](CO)C1=O
- trichosetin (MNXM1368250; chebi:142061), C21H28NO4, charge -1, SMILES C/C=C/[C@@H]1C=C[C@@H]2C[C@H](C)CC[C@H]2[C@]1(C)/C([O-])=C1/C(=O)N[C@@H](CO)C1=O

The same reaction in each source database:
- Rhea 67328: (5S)-3-[(2E,6R,8E,10E,12E)-2,6-dimethyltetradeca-2,8,10,12-tetraenoyl]-5-(hydroxymethyl)pyrrolidine-2,4-dione = trichosetin
